Defective transport of amino acids by SLC6A19 causes Hartnup disorder (HND)

Organism: Homo sapiens
Source: Reactome R-HSA-5659735

SLC6A19 encodes the sodium-dependent neutral amino acid transporter B(0)AT1 and mediates the uptake of neutral amino acids across the plasma membrane accompanied by uptake of a sodium ion. The protein is abundantly expressed in the small intestine and kidney (Broer & Gether 2012, Schweikhard & Ziegler 2012). Defects in SLC6A19 can cause Hartnup disorder (HND; MIM:234500), an autosomal recessive abnormality of renal and gastrointestinal neutral amino acid transport characterised by increased urinary and intestinal excretion of neutral amino acids. Symptoms include transient manifestations of rashes, cerebellar ataxia and psychotic behaviour (Broer 2009, Cheon et al. 2010). Some mutations in SLC6A19 are thought to contribute to the phenotypes iminoglycinuria (IG; MIM:242600) and hyperglycinuria (HG; MIM:138500) (Broer et al. 2008).
References, PMID: 23177982, 20399395, 19472175

Part of: SLC transporter disorders

Steps:

Step 1: Defective SLC6A19 does not cotransport neutral amino acids, Na+ from extracellular region to cytosol
Failed reaction: it does not take place, and no products form. Normal inputs: Na+ + ligands of SLC6A19
Compartment: extracellular region
Defective catalyst: SLC6A19 mutants [plasma membrane], lacking its normal amino acid transmembrane transporter activity
SLC6A19 encodes the sodium-dependent neutral amino acid transporter B(0)AT1 and mediates the uptake of neutral amino acids across the plasma membrane accompanied by uptake of a sodium ion. The protein is abundantly expressed in the small intestine and kidney. Defects in SLC6A19 can cause Hartnup disorder (HND; MIM:234500), an autosomal recessive abnormality of renal and gastrointestinal neutral amino acid transport characterised by increased urinary and intestinal excretion of neutral amino acids. Symptoms include transient manifestations of rashes, cerebellar ataxia and psychotic behaviour. Mutations causing HND include D173N, R240*, V295Afs*57, S303L and I596Hfs*73 (Seow et al. 2004, Kleta et al. 2004, Cheon et al. 2010).
Where:
  ligands of SLC6A19 = any of Gly, L-Ala, L-Gln, L-Ile, L-Leu, L-methionine, L-Phe, L-Trp, L-Tyr, L-Val, Cys, L-Ser
  Gly = glycine zwitterion
  L-Ala = L-alanine zwitterion
  L-Gln = L-glutamine zwitterion
  L-Ile = L-isoleucine zwitterion
  L-Leu = L-leucine zwitterion
  L-methionine = L-methionine zwitterion
  L-Phe = L-phenylalanine zwitterion
  L-Trp = L-tryptophan zwitterion
  L-Tyr = L-tyrosine zwitterion
  L-Val = L-valine zwitterion
  Cys = L-cysteine zwitterion
  L-Ser = L-serine zwitterion
  SLC6A19 mutants = any of SLC6A19 D173N, SLC6A19 I596Hfs*73, SLC6A19 R240*, SLC6A19 S303L, SLC6A19 V295Afs*57
  SLC6A19 I596Hfs*73: with Replacement of residues 596 to 667 by HPWLCHLQAHQEPLPEARGPSGAGEHTVHSLHERGPEVLRRPIPRRAIHWCQGRRNQQDLWGGGRAAPACV
  SLC6A19 V295Afs*57: with Replacement of residues 295 to 350 by AQQLREGLGDCVHHQRLHIGVCGHRGLLRHWVPRHTALRRLLQHEHPDPHQRVRPA
References, PMID: 15286787, 15286788, 20399395

Participating genes (1): SLC6A19